Text mining of the figure suggests these Caenorhabditis elegans genes: rnf-113, rpa-1, rfs-1, rad-51

Caption: (A) In the wild-type background, a replication fork stalls spontaneously at an ICL and is cleaved. The resulting one-ended DSB is resected to produce ssDNA (single-strand DNA), to which RPA-1, RFS-1 and an unknown protein ‘X’ bind. RNF-113 is proposed to ubiquitinate X, and the ubiquitinated X together with RFS-1 promotes replacement of RPA-1 on ssDNA by RAD-51. (B) In the absence of RNF-113, X is not ubiquitinated so that RPA-1 cannot be displaced from ssDNA. The presence of RPA-1, together with RFS-1 and unmodified X on ssDNA prevents the loading of RAD-51, and the DNA intermediate is at a dead end. (C) In the absence of RFS-1, RAD-51 cannot be recruited to ssRNA, even though RNF-113 ubiquitinates X on ssDNA. Nevertheless, the DNA intermediate with RPA-1 and ubiquitinated X bound is shunted to an error-prone repair pathway involving nucleotide excision repair (NER) and translesion DNA synthesis (TLS). In the absence of both RNF-113 and RFS-1, the DNA intermediate with RPA-1 and unmodified X is also shunted to the error-prone repair pathway.
Paper: C. elegans Ring Finger Protein RNF-113 Is Involved in Interstrand DNA Crosslink Repair and Interacts with a RAD51C Homolog. Hyojin Lee, et al. PLoS One. 2013;8(3):e60071. PMC3610817, F6
Pathway figure: C. elegans Ring Finger Protein RNF-113 Is Involved in Interstrand DNA Crosslink Repair and Interacts with a RAD51C Homolog
